MNXR201227: tubulin-glutamate ligase

Reaction: (L-glutamyl)(n)-gamma-L-glutamyl-L-glutamyl-[tubulin] + ATP + L-glutamate = (L-glutamyl)(n+1)-gamma-L-glutamyl-L-glutamyl-[tubulin] + ADP + phosphate
Not balanced or not checked.
Compounds:
- (L-glutamyl)(n)-gamma-L-glutamyl-L-glutamyl-[tubulin] (MNXM1560845; rheaP:17634)
- ATP (MNXM3; chebi:30616), C10H12N5O13P3, charge -4, SMILES NC1=NC=NC2=C1N=CN2[C@@H]1O[C@H](COP(=O)([O-])OP(=O)([O-])OP(=O)([O-])[O-])[C@@H](O)[C@H]1O
- L-glutamate (MNXM741173; chebi:29985), C5H8NO4, charge -1, SMILES [NH3+][C@@H](CCC(=O)[O-])C(=O)[O-]
- (L-glutamyl)(n+1)-gamma-L-glutamyl-L-glutamyl-[tubulin] (MNXM1560846; rheaP:17635)
- ADP (MNXM40333; chebi:456216), C10H12N5O10P2, charge -3, SMILES NC1=NC=NC2=C1N=CN2[C@@H]1O[C@H](COP(=O)([O-])OP(=O)([O-])[O-])[C@@H](O)[C@H]1O
- phosphate (MNXM9; chebi:43474), HO4P, charge -2, SMILES [H]OP(=O)([O-])[O-]
EC numbers: 6.3.2.61 (tubulin-glutamate ligase)

The same reaction in each source database:
- Rhea 69208: (L-glutamyl)(n)-gamma-L-glutamyl-L-glutamyl-[tubulin] + L-glutamate + ATP = (L-glutamyl)(n+1)-gamma-L-glutamyl-L-glutamyl-[tubulin] + ADP + phosphate + H(+)
